DSC2: pathway-derived functional interactions
Reactome functional interaction network. Organism: Homo sapiens.

- DSC2 is acted on by [expression control] SPI1.
- DSC2 is functionally linked, without direction, to [same complex, shared input] FLG, PERP.
- DSC2 is functionally linked, without direction, to [same complex] DSG1, DSG2, DSG3, DSG4, DSP, JUP, PKP1, PKP2, PKP3, PKP4.